Organism: Salmonella dublin (strain CT_02021853)

Sub-pathway: N-formimidoyl-L-glutamate from L-histidine
Step 1 of 3: Histidine ammonia-lyase, gene hutH (SeD_A0886), UniProt B5FP58, EC 4.3.1.3
  L-histidine = trans-urocanate + NH4(+) [RHEA:21232]
  Location: Cytoplasm
  Evidence for the pathway: by sequence model
Step 2 of 3: Urocanate hydratase, gene hutU (SeD_A0885), UniProt B5FP57, EC 4.2.1.49
  4-imidazolone-5-propanoate = trans-urocanate + H2O [RHEA:13101]
  Cofactors: NAD(+)
  Location: Cytoplasm
  Function: Catalyzes the conversion of urocanate to 4-imidazolone-5-propionate.
  Evidence for the pathway: by sequence model
Step 3 of 3: Imidazolonepropionase, gene hutI (SeD_A0882), UniProt B5FP54, EC 3.5.2.7
  4-imidazolone-5-propanoate + H2O = N-formimidoyl-L-glutamate [RHEA:23660]
  Cofactors: Zn(2+), Fe(3+)
  Location: Cytoplasm
  Evidence for the pathway: by sequence model

Sub-pathway: L-glutamate from N-formimidoyl-L-glutamate (hydrolase route)
Step 1 of 1: Formimidoylglutamase, gene hutG (SeD_A0883), UniProt B5FP55, EC 3.5.3.8
  N-formimidoyl-L-glutamate + H2O = formamide + L-glutamate [RHEA:22492]
  Cofactors: Mn(2+)
  Function: Catalyzes the conversion of N-formimidoyl-L-glutamate to L-glutamate and formamide.
  Evidence for the pathway: by sequence model

Pathway: L-histidine degradation into L-glutamate (amino-acid degradation) in Salmonella dublin (strain CT_02021853).
